Dendritic Spine Elimination: Molecular Mechanisms and Implications
Dendritic Spine Elimination: Molecular Mechanisms and Implications. Ivar S. Stein, et al. Neuroscientist. ;25(1):27-47. PMC6167191, F7

(A) Schizophrenia is associated with decreased spine densities (; ). Reduced levels of the NMDAR co-agonist, D-serine, and increased levels of the endogenous NMDAR D-serine binding site antagonist, kynurenic acid, have been reported in schizophrenic patients (; ; ). Limited access of the NMDAR to the obligatory co-agonist will result in reduced Ca2+-influx through the receptor and could cause a shift in the downstream signaling mechanisms favoring PP2B-dependent, and non-ionotropic NMDAR- and p38 MAPK-dependent signaling towards spine shrinkage and synaptic depression. (B) Stress-induced depression is associated with decreased spine densities (). The NMDAR antagonist ketamine is a fast acting antidepressant, which rescues the stress-induced reduction in spine density (; ), possibly through inhibition of NMDARs (; ; ) or activation of AMPARs (), leading to increased BDNF levels and mTOR-dependent new spine formation (). (C) Alzheimer’s disease (AD) is associated with decreased spine densities (). Increased levels of oligomeric Aβ in AD cause NMDAR-dependent spine elimination and synaptic depression, which does not require ion influx through the receptor (; ), but leads to activation of p38 MAPK (). Inhibition of caspase-3 activity also blocks Aβ-induced dendritic spine shrinkage and loss (; ). Inset shows the caspase-dependent signaling pathway during LTD. (D) Fragile X syndrome (FXS) is associated with immature spine morphology and increased spine densities due to dysfunctional spine elimination mechanisms (). In Fragile X syndrome, loss of Fragile X Mental Retardation Protein (FMRP) function prevents spine elimination that is driven by the activity-induced transcription factor, MEF2, protein-synthesis and mGluR- dependent local dendritic translation of these MEF2 transcripts, including Arc mRNA (; ; ).

Possible Homo sapiens genes, matched automatically to the figure's text: BDNF, BAD, BAX, ARC
